Atg5/12 (Atg5-Atg12 conjugation)
Signalling relations curated in SPIKE. Organism: Homo sapiens.

Complex with members: ATG12, ATG5
Member of: Atg5/12/16 (complex)
Downstream: Atg5/12 activates (+) ATG3 by physical interaction. Atg5-Atg12 complex acts as an E3, Atg3 acts like an E2 in a ubiquitin like mechanism conjugating Atg8 and PE [Hanada 2007, PMID 17986448]
Downstream: Atg5/12 activates (+) PE by physical interaction. Atg5-Atg12 complex is an E3 like in a ubiquitin-like mechanism conjugating Atg8 and PE [Hanada 2007, PMID 17986448]
Downstream: Atg5/12 activates (+) ATG16L1 by physical interaction. The interaction is thorugh the ATG5 protein [Mizushima 2003, PMID 12665549] [Mizushima 1999, PMID 10406794] [Ohsumi 2001, PMID 11265251]
Downstream: Atg5/12 activates (+) MAP1LC3B. ATG5/12 complex functions as E3-like enzyme for LC3-PE conjugation [Hanada 2007, PMID 17986448]
Downstream: Atg5/12 activates (+) the regulation of ATG3 by ATG7, acting on MAP1LC3B. Atg5/12 complex acts as a E3 promoting the conjugation of LC3 to PE [Hanada 2007, PMID 17986448]
Downstream: Atg5/12 activates (+) the regulation of MAP1LC3B by PE, acting on MAP1LC3B [Hanada 2007, PMID 17986448]